GALNT1: pathway-derived functional interactions
Reactome functional interaction network. Organism: Homo sapiens.

- GALNT1 acts on [catalysis] MUC1, MUC12, MUC13, MUC15, MUC16, MUC17, MUC19, MUC2, MUC20, MUC21, MUC3A, MUC3B, MUC4, MUC5AC, MUC5B, MUC6, MUC7, MUCL1.
- GALNT1 is acted on by [activation] RAB18, RAB3GAP1, RAB3GAP2.
- GALNT1 is functionally linked, without direction, to [same complex, shared input] ACTR10, ACTR1A, BICD1, CAPZA1, CAPZA2, CAPZA3, CAPZB, DCTN1, DCTN2, DCTN3, DCTN4, DCTN5, DCTN6, DYNC1H1, DYNC1I1, DYNC1I2, DYNC1LI1, DYNC1LI2, DYNLL1, DYNLL2, RAB6A.
- GALNT1 is functionally linked, without direction, to [shared input] PAFAH1B1.